MNXR152641: (3R)-3-hydroxyoctanoyl-[acyl-carrier protein] hydro-lyase (oct-2-enoyl-[acyl-carrier protein]-forming)

Reaction: O-(S-3R-hydroxyoctanoylpantetheine-4'-phosphoryl)-L-serine residue = O-(S-(2E)-octenoylpantetheine-4'-phosphoryl)-L-serine residue + H2O
Mass and charge balanced.
EC numbers: 2.3.1.85 (fatty-acid synthase system); 2.3.1.86 (fatty-acyl-CoA synthase system); 4.2.1.59 (3-hydroxyacyl-[acyl-carrier-protein] dehydratase)

The same reaction in each source database:
- MetaCyc 4.2.1.59-RXN ((3R)-3-hydroxyoctanoyl-[acyl-carrier protein] hydro-lyase (oct-2-enoyl-[acyl-carrier protein]-forming)): a (3R)-3-hydroxyoctanoyl-[acp] => a (2E)-oct-2-enoyl-[acp] + H2O
- MetaCyc RXN66-624: a (3R)-3-hydroxyoctanoyl-[acp domain within a fatty acid synthase] => a (2E)-oct-2-enoyl-[acp domain within a fatty acid synthase] + H2O
